Organism: Arabidopsis thaliana
Source: AraCyc PMN 17

Reactions in order:
1. (3S)-2,3-epoxy-2,3-dihydrosqualene => baruol (EC 5.4.99.57)
   enzyme: baruol synthase, encoded by BARS1 (AT4G15370); evidence: PMID 11247608, 17705488. Note: Bauruol synthase is a member of the oxidosqualene cyclase (OSC) family of enzymes. Although it was originally named PEN2 based on sequence similarity to pentacyclic triterpene synthases [PMID 11247608], this enzyme catalyzes the formation of a tetracyclic terpene [PMID 17705488] when it is expressed in yeast or tested in vitro. In these conditions, this enzyme can also produce 22 minor products. The second most abundant product is columbiol, another tetracyclic triterpene that is similar to baruol [PMID 17705488]. But, BARS1 can also produce a large number of compounds with very different carbon skeletons that may contain 1,3, 4, or 5 rings. BARS1 catalyzes the deprotonation of 14 different sites within the triterpene skeleton, and creates the diverse set of compounds through aborted cyclizations, rearrangements, Grob fragmentation, and other mechanisms [PMID 17705488]. The vast array of products produced by this single enzyme pose a challenge to the prevailing notions about the mechanisms used by oxidosqualene cyclases to achieve accuracy [PMID 17705488].

Genes (1): BARS1

Pathway name: baruol biosynthesis

Identifier: PWY-6008
Pathway class: Triterpenoid Biosynthesis
Linked pathways: (3S)-2,3-epoxy-2,3-dihydrosqualene -> epoxysqualene biosynthesis
References: PMID 17705488

Summary:
Supporting evidence for this pathway in Arabidopsis thaliana col: Enzyme(s) that catalyzes one or more of the key reactions in this pathway were predicted in Arabidopsis thaliana col. Summary from MetaCyc: Triterpene compounds are plant secondary metabolites that are often involved in plant defense and may also have beneficial effects when ingested by humans. They arise from numerous different cyclizations of 2,3-oxidosqualene catalyzed by various oxidosqualene cyclases (OSCs) [PMID 16581287, 17446857, 10536024]. Attempts to determine the functional specificity of members of the OSC family of enzymes in Arabidopsis led to the discovery that BARS1 produces baruol, when expressed in yeast or examined in vitro [PMID 17705488]. This compound has not yet been isolated from Arabidopsis, but it has been found in a specimen of the Maytenus blepharodes Lundell tree, collected in Panama. The identification of baruol in Arabidopsis should help to confirm the presence of this biosynthetic pathway and further characterization of BARS1 should clarify its biological importance. This enzyme also produces 22 minor triterpenes with quite different structures when it is analyzed in a heterologous system [PMID 17705488]. So, further work will also help to elucidate whether these products are generated in Arabidopsis and, if so, what role they play in plant survival.
